RHEA:28154: (Kdo)2-lipid IVA (2-8) 3-deoxy-D-manno-octulosonic acid transferase

Enzyme classification: EC 2.4.99.14, (Kdo)2-lipid IVA (2-8) 3-deoxy-D-manno-octulosonic acid transferase
Equation: alpha-Kdo-(2->4)-alpha-Kdo-(2->6)-lipid IVA (E. coli) + CMP-3-deoxy-beta-D-manno-octulosonate = alpha-Kdo-(2->8)-alpha-Kdo-(2->4)-alpha-Kdo-(2->6)-lipid IVA (E. coli) + CMP + H(+)
Left side:
- alpha-Kdo-(2->4)-alpha-Kdo-(2->6)-lipid IVA (E. coli) [(KDO)2-lipid IVA(6−)]: CHEBI:60365; formula C84H148N2O37P2, charge -6; SMILES CCCCCCCCCCC[C@@H](O)CC(=O)N[C@H]1[C@H](OC[C@H]2O[C@H](OP(=O)([O-])[O-])[C@H](NC(=O)C[C@H](O)CCCCCCCCCCC)[C@@H](OC(=O)C[C@H](O)CCCCCCCCCCC)[C@@H]2O)O[C@H](CO[C@]2(C(=O)[O-])C[C@@H](O[C@]3(C(=O)[O-])C[C@@H](O)[C@@H](O)[C@@H]([C@H](O)CO)O3)[C@@H](O)[C@@H]([C@H](O)CO)O2)[C@@H](OP(=O)([O-])[O-])[C@@H]1OC(=O)C[C@H](O)CCCCCCCCCCC
- CMP-3-deoxy-beta-D-manno-octulosonate [CMP-3-deoxy-β-D-manno-octulosonate(2−)]: CHEBI:85987; formula C17H24N3O15P, charge -2; SMILES Nc1ccn([C@@H]2O[C@H](COP(=O)([O-])O[C@@]3(C(=O)[O-])C[C@@H](O)[C@@H](O)[C@@H]([C@H](O)CO)O3)[C@@H](O)[C@H]2O)c(=O)n1
Right side:
- alpha-Kdo-(2->8)-alpha-Kdo-(2->4)-alpha-Kdo-(2->6)-lipid IVA (E. coli) [α-Kdo-(2→8)-α-Kdo-(2→4)-α-Kdo-(2→6)-lipid IVA(7−)]: CHEBI:86234; formula C92H159N2O44P2, charge -7; SMILES CCCCCCCCCCC[C@@H](O)CC(=O)N[C@H]1[C@H](OC[C@H]2O[C@H](OP(=O)([O-])[O-])[C@H](NC(=O)C[C@H](O)CCCCCCCCCCC)[C@@H](OC(=O)C[C@H](O)CCCCCCCCCCC)[C@@H]2O)O[C@H](CO[C@]2(C(=O)[O-])C[C@@H](O[C@]3(C(=O)[O-])C[C@@H](O)[C@@H](O)[C@@H]([C@H](O)CO[C@]4(C(=O)[O-])C[C@@H](O)[C@@H](O)[C@@H]([C@H](O)CO)O4)O3)[C@@H](O)[C@@H]([C@H](O)CO)O2)[C@@H](OP(=O)([O-])[O-])[C@@H]1OC(=O)C[C@H](O)CCCCCCCCCCC
- CMP [cytidine 5'-monophosphate(2−)]: CHEBI:60377; formula C9H12N3O8P, charge -2; SMILES Nc1ccn([C@@H]2O[C@H](COP(=O)([O-])[O-])[C@@H](O)[C@H]2O)c(=O)n1
- H(+) [hydron]: CHEBI:15378; formula H, charge 1; SMILES [H+]
Reaction SMILES (left to right): CCCCCCCCCCC[C@@H](O)CC(=O)N[C@H]1[C@H](OC[C@H]2O[C@H](OP(=O)([O-])[O-])[C@H](NC(=O)C[C@H](O)CCCCCCCCCCC)[C@@H](OC(=O)C[C@H](O)CCCCCCCCCCC)[C@@H]2O)O[C@H](CO[C@]2(C(=O)[O-])C[C@@H](O[C@]3(C(=O)[O-])C[C@@H](O)[C@@H](O)[C@@H]([C@H](O)CO)O3)[C@@H](O)[C@@H]([C@H](O)CO)O2)[C@@H](OP(=O)([O-])[O-])[C@@H]1OC(=O)C[C@H](O)CCCCCCCCCCC.[H][C@]1([C@H](O)CO)O[C@](OP(=O)([O-])OC[C@H]2O[C@@H](N3C=CC(N)=NC3=O)[C@H](O)[C@@H]2O)(C(=O)[O-])C[C@@H](O)[C@H]1O>>CCCCCCCCCCC[C@@H](O)CC(=O)N[C@H]1[C@H](OC[C@H]2O[C@H](OP(=O)([O-])[O-])[C@H](NC(=O)C[C@H](O)CCCCCCCCCCC)[C@@H](OC(=O)C[C@H](O)CCCCCCCCCCC)[C@@H]2O)O[C@H](CO[C@]2(C(=O)[O-])C[C@@H](O[C@]3(C(=O)[O-])C[C@@H](O)[C@@H](O)[C@@H]([C@H](O)CO[C@]4(C(=O)[O-])C[C@@H](O)[C@@H](O)[C@@H]([C@H](O)CO)O4)O3)[C@@H](O)[C@@H]([C@H](O)CO)O2)[C@@H](OP(=O)([O-])[O-])[C@@H]1OC(=O)C[C@H](O)CCCCCCCCCCC.NC1=NC(=O)N([C@@H]2O[C@H](COP(=O)([O-])[O-])[C@@H](O)[C@H]2O)C=C1.[H+]
Status: approved, chemically balanced.
Cross-references: MetaCyc RXN-11323; KEGG R09763; KEGG R09764
Specific form of: an alpha-Kdo-(2->4)-alpha-Kdo-(2->6)-lipid IVA + CMP-3-deoxy-beta-D-manno-octulosonate = an alpha-Kdo-(2->8)-alpha-Kdo-(2->4)-alpha-Kdo-(2->6)-lipid IVA + CMP + H(+) (RHEA:73823)

Enzymes curated in Swiss-Prot (6 proteins, 6 organisms):
- Chlamydia pneumoniae (Chlamydophila pneumoniae): waaA, 3-deoxy-D-manno-octulosonic acid transferase (Q46222; experimental; PMID:10951204, PMID:8748024)
- Chlamydia trachomatis serovar L2 (strain ATCC VR-902B / DSM 19102 / 434/Bu): waaA, 3-deoxy-D-manno-octulosonic acid transferase (B0B9V8; experimental; PMID:10951204, PMID:1382060)
- Chlamydophila psittaci (strain ATCC VR-125 / 6BC) (Chlamydia psittaci): waaA, 3-deoxy-D-manno-octulosonic acid transferase (F0T4D1; experimental; PMID:10951204, PMID:7744029)
- Chlamydia muridarum (strain MoPn / Nigg): waaA, 3-deoxy-D-manno-octulosonic acid transferase (Q9PKI5)
- Chlamydia trachomatis serovar A (strain ATCC VR-571B / DSM 19440 / HAR-13): waaA, 3-deoxy-D-manno-octulosonic acid transferase (Q3KMF4)
- Chlamydia trachomatis serovar D (strain ATCC VR-885 / DSM 19411 / UW-3/Cx): waaA, 3-deoxy-D-manno-octulosonic acid transferase (P0CE14)

Literature: PMID:7744029, PMID:8748024, PMID:10951204, PMID:1382060
